Pathway: menaquinone biosynthesis
Organism: Staphylococcus aureus (strain USA300)

Class: Quinol/quinone metabolism

Member: 2-succinyl-5-enolpyruvyl-6-hydroxy-3-cyclohexene-1-carboxylate synthase, gene menD (SAUSA300_0946), UniProt Q2FI34, EC 2.2.1.9
  isochorismate + 2-oxoglutarate + H(+) = 5-enolpyruvoyl-6-hydroxy-2-succinyl-cyclohex-3-ene-1-carboxylate + CO2 [RHEA:25593]
  Cofactors: Mg(2+), Mn(2+), thiamine diphosphate
  Function: Catalyzes the thiamine diphosphate-dependent decarboxylation of 2-oxoglutarate and the subsequent addition of the resulting succinic semialdehyde-thiamine pyrophosphate anion to isochorismate to yield 2-succinyl-5-enolpyruvyl-6-hydroxy-3-cyclohexene-1-carboxylate (SEPHCHC).
  Evidence for the pathway: by sequence model
Member: 2-succinylbenzoate--CoA ligase, gene menE (SAUSA300_1737), UniProt Q2FFU9, EC 6.2.1.26
  2-succinylbenzoate + ATP + CoA = 2-succinylbenzoyl-CoA + AMP + diphosphate [RHEA:17009]
  Evidence for the pathway: by sequence model
